Ortholog: Ras-related and estrogen-regulated growth inhibitor
KEGG ortholog K07855
Symbol: RERG

Functional classification
KEGG Orthology (KO) > Brite Hierarchies > Protein families: signaling and cellular processes > GTP-binding proteins
GTP-binding proteins > Small (monomeric) G-proteins > Ras Family > Others

Genes in model organisms
Homo sapiens (human): RERG
Mus musculus (house mouse): Rerg
Rattus norvegicus (rat): Rerg
Danio rerio (zebrafish): rerg, zgc:110699

References
Finlin BS et al. RERG is a novel ras-related, estrogen-regulated and growth-inhibitory gene in breast cancer. J Biol Chem 276:42259-67 (2001) PMID:11533059
